ADP (Homo sapiens): relations recorded in PathBank
These relations were computed from reaction records, so a cited paper may support only one of the underlying steps.

ADP reacts with Glyceric acid 1,3-biphosphate.